MNXR159528: Lipase, Extracellular, Formation of 1-Linoleoylglycerol

Reaction: 3-(9Z,12Z)-octadecadienoyl-sn-glycerol (MNXM146917) + Rtotal c (MNXM739608) = Diacylglycerol (homo sapiens) (MNXM738565) + H2O (WATER)
Not balanced or not checked.
Compounds:
- 3-(9Z,12Z)-octadecadienoyl-sn-glycerol (MNXM146917; chebi:75563), C21H38O4, charge 0, SMILES CCCCC/C=C\C/C=C\CCCCCCCC(=O)OC[C@H](O)CO
- Rtotal c (MNXM739608; biggM:Rtotal), CO2*, charge -1, SMILES [*]C(=O)[O-]
- Diacylglycerol (homo sapiens) (MNXM738565; biggM:dag_hs), C47H68O5, charge 0, SMILES CCC=CC/C=C\C/C=C\C/C=C\C/C=C\CC=CCCC(=O)OC[C@H](CO)OC(=O)CC/C=C\C/C=C\C/C=C\C/C=C\C/C=C\C/C=C\CC
- H2O (WATER; mnx:WATER), H2O, charge 0, SMILES [H]O[H]

The same reaction in each source database:
- BiGG MAGLINL_HSe (Lipase, Extracellular, Formation of 1-Linoleoylglycerol): H+ + Rtotal c + 1-Linoleoylglycerol = H2O H2O + Diacylglycerol (homo sapiens)
